# KPNA1+KPNA3
Organism: Homo sapiens
Identifier: complex of O00505_P52294

Regulation collected from pathway and interaction resources:
Signalling regulators without a cited paper, each activates KPNA1+KPNA3: CSE1L [KEGG-MEDICUS]

Intercellular roles and location: intracellular